A KEGG ortholog group

[Functional classification]
  KEGG Orthology (KO) > Brite Hierarchies > Protein families: genetic information processing > Membrane trafficking
  Membrane trafficking > Endoplasmic reticulum (ER) - Golgi transport > Forward pathways > ER-Golgi intermediate compartment (ERGIC) proteins

Name of this ortholog: endoplasmic reticulum-Golgi intermediate compartment protein 2
KEGG ortholog K20366
Symbol: ERGIC2, ERV41

[Genes in model organisms]
  Homo sapiens (human): ERGIC2
  Mus musculus (house mouse): Ergic2
  Drosophila melanogaster (fruit fly): CG4293
  Saccharomyces cerevisiae (budding yeast): ERV41
  Rattus norvegicus (rat): Ergic2
  Danio rerio (zebrafish): ergic2, si:ch211-225b10.3
  Schizosaccharomyces pombe (fission yeast): erv41

[References]
  Kwok SC et al. Characterization of a variant of ERGIC2 transcript. DNA Cell Biol 33:73-8 (2014) doi:10.1089/dna.2013.2225
